Disodium phosphonate: biotransformation pathway (enviPath, Eawag-Soil (single-step))

Considering all available information, it is clear that in some soil phosphonate seems to degrade/dissipate very rapidly while in other soils the compound seems to be more persistent. Obviously there are two processes involved in the dissipation of phosphonate. In the GLP study it was seen that immediately after contact of phosphonate with soil, a chemical (abiotic) reaction takes place which led to low recoveries of 45-85% (contact time: one hour). As it was demonstrated that no degradation occurred during application and that the analytical method is valid, the study director concluded that this instantaneous decrease is probably due to physico-chemical interactions of the phosphonate with the soil components. Phosphonate has two pKa values (i.e. of 2.0 and 6.6) and two types of salts can be formed, i.e. M(I)H(HPO3) and (M2(I)(HPO3). Among these salts, there are many others insoluble salts. Furthermore, phosphoric acid has a high reduction potential and is easily transformed to phosphorus acid. In addition, a good correlation between the extractability at time 0 and the cation exchange capacity of the soils was seen in the GLP study indicating that the ionic properties of phosphonate lead to a strong and rapid reaction with the soil components. The second process involved in the dissipation of phosphonate is the biotic degradation of the available (mobile) portion of phosphonate. This process was found to be slow.